protein-L-lysine:oxygen 6-oxidoreductase (deaminating)
KEGG reaction R04239

Equation:
Protein lysine + H2O + Oxygen <=> [Protein]-(S)-2-amino-6-oxohexanoate + Ammonia + Hydrogen peroxide

Compounds:
- H2O (C00001, H2O)
- Oxygen (C00007, O2)
- Ammonia (C00014, NH3)
- Hydrogen peroxide (C00027, H2O2)
- Protein lysine (C02188, C7H13N3O2R2)
- [Protein]-(S)-2-amino-6-oxohexanoate (C03531, C7H10N2O3R2)

Enzymes:
- protein-lysine 6-oxidase (EC 1.4.3.13)

Cross-references:
- RHEA: 24547
